Curated chemical-gene interactions, Comparative Toxicogenomics Database
Organism: Capra hircus

Effects on cell and tissue processes:
- the compound inhibits the reaction [Norepinephrine results in increased vasoconstriction], in Mesenteric Artery, Superior (PMID 27756951)
- the compound inhibits the reaction [Phenylephrine results in increased vasoconstriction], in Mesenteric Artery, Superior (PMID 27756951)

Compound: Prazosin (MeSH D011224)
